A KEGG ortholog group

[Functional classification]
  KEGG Orthology (KO) > Brite Hierarchies > Protein families: genetic information processing > Chromosome and associated proteins
  Chromosome and associated proteins > Prokaryotic type > Chromosome partitioning proteins > Divisome proteins

Name of this ortholog: cell division protein ZipA
KEGG ortholog K03528
Symbol: zipA

[Genes in model organisms]
  Escherichia coli K-12 MG1655: zipA
  Pseudomonas aeruginosa PAO1: zipA

[Cross-references]
  COG: COG3115

[References]
  Hale CA and de Boer PA. Direct binding of FtsZ to ZipA, an essential component of the septal ring structure that mediates cell division in E. coli. Cell 88:175-85 (1997) PMID:9008158
  Errington J et al. Cytokinesis in bacteria. Microbiol Mol Biol Rev 67:52-65, table of contents (2003) PMID:12626683
